Organism: Campylobacter fetus subsp. fetus (strain 82-40)

Sub-pathway: L-seryl-tRNA(Sec) from L-serine and tRNA(Sec)
Step 1 of 1: Serine--tRNA ligase, gene serS (CFF8240_1342), UniProt A0RQK5, EC 6.1.1.11
  tRNA(Ser) + L-serine + ATP = L-seryl-tRNA(Ser) + AMP + diphosphate + H(+) [RHEA:12292]
  tRNA(Sec) + L-serine + ATP = L-seryl-tRNA(Sec) + AMP + diphosphate + H(+) [RHEA:42580]
  Location: Cytoplasm
  Evidence for the pathway: by sequence model

Sub-pathway: selenocysteinyl-tRNA(Sec) from L-seryl-tRNA(Sec) (bacterial route)
Step 1 of 1: L-seryl-tRNA(Sec) selenium transferase, gene selA (CFF8240_1546), UniProt A0RR46, EC 2.9.1.1
  L-seryl-tRNA(Sec) + selenophosphate + H(+) = L-selenocysteinyl-tRNA(Sec) + phosphate [RHEA:22728]
  Cofactors: pyridoxal 5'-phosphate
  Location: Cytoplasm
  Evidence for the pathway: by sequence model

Pathway: selenocysteinyl-tRNA(Sec) biosynthesis (aminoacyl-trna biosynthesis) in Campylobacter fetus subsp. fetus (strain 82-40).
